Pathway: 7-cyano-7-deazaguanine biosynthesis
Organism: Chlorobium chlorochromatii (strain CaD3)

Class: Purine metabolism

Member: 7-cyano-7-deazaguanine synthase, gene queC (Cag_1313), UniProt Q3AR02, EC 6.3.4.20
  7-carboxy-7-carbaguanine + NH4(+) + 2 ATP => 7-cyano-7-carbaguanine + 2 AMP + 2 diphosphate + 2 H(+) [RHEA:27982]
  7-carboxy-7-carbaguanine + ATP + H(+) => 7-carboxyadenylyl-7-carbaguanine + diphosphate [RHEA:85175]
  7-carboxyadenylyl-7-carbaguanine + NH4(+) => 7-amido-7-carbaguanine + AMP + 2 H(+) [RHEA:85179]
  7-amido-7-carbaguanine + ATP => 7-iminomethyladenylyl-7-carbaguanine + diphosphate [RHEA:85183]
  7-iminomethyladenylyl-7-carbaguanine => 7-cyano-7-carbaguanine + AMP + H(+) [RHEA:85187]
  Cofactors: Zn(2+)
  Function: Catalyzes the ATP-dependent conversion of 7-carboxy-7-deazaguanine (CDG) to 7-cyano-7-deazaguanine (preQ(0)).
  Evidence for the pathway: by sequence model
